# DMAP1
Organism: Homo sapiens

Complexes listed under this subunit:
DAXX-DNMT1-DMAP1 complex: DNMT1, DMAP1, DAXX [CORUM, Compleat; PMID 14978102]
RGS6-DNMT1-DMAP1 complex: DNMT1, RGS6, DMAP1 [CORUM, Compleat; PMID 14734556]
HT_DM_Cluster63: RLBP1, VPS72, SRCAP, MIER3, PHYKPL, MIER1, MIER2, ETNPPL, EP400, TTPAL, DMAP1, MRGBP [Compleat; PMID 22036573]